rem2 (ZFIN:ZDB-GENE-081110-1)
Organism: Danio rerio
Type: Gene Ontology causal activity model

Annotated activities:
- rem2 has calcium channel regulator activity [direct assay: PMID 24992013]
- rem2 acts causally upstream of or within dopaminergic neuron differentiation [mutant phenotype: PMID 20729629]